MNXR132703: glucosamine-6-phosphate deaminase

Reaction: alpha-D-glucosamine 6-phosphate + H2O = NH4(+) + keto-D-fructose 6-phosphate
Mass and charge balanced.
EC numbers: 3.5.99.6 (glucosamine-6-phosphate deaminase)

The same reaction in each source database:
- SABIO-RK 34: H2O + D-Glucosamine 6-phosphate = NH3 + D-Fructose 6-phosphate
- VMH G6PDA: Water + D-Glucosamine 6-phosphate => Ammonium + D-Fructose 6-phosphate
